Organism: Homo sapiens
EC: 2.3.1.199

## Reactions catalysed
Stearidonic acid => Cis-8,11,14,17-Eicosatetraenoic acid
Eicosapentaenoic acid => Docosapentaenoic acid (22n-3)
γ-Linolenic acid => 8,11,14-Eicosatrienoic acid
Arachidonic acid => Adrenic acid

## Function
Condensing enzyme that catalyzes the synthesis of monounsaturated and of polyunsaturated very long chain fatty acids Acts specifically toward polyunsaturated acyl-CoA with the higher activity toward C18:3(n-6) acyl-CoA.

Enzyme or complex: Elongation of very long chain fatty acids protein 5 (ELOVL5, UniProt Q9NYP7)